# MAP3K2
Type: protein
Organism: Homo sapiens
Identifier: Q9Y2U5
Protein name: Mitogen-activated protein kinase kinase kinase 2

Targets:
- MAP3K2 up-regulates MAP2K5 (indirect). PMID 11073940
- MAP3K2 up-regulates MAP2K1 by phosphorylation. PMID 11343802
- MAP3K2 up-regulates the activity of MAP2K4 by phosphorylation. PMID 11343802
- MAP3K2 up-regulates MAP2K5 by phosphorylation. PMID 12912994
- MAP3K2 up-regulates the activity of MAP2K7 by phosphorylation. PMID 25190348
- MAP3K2 up-regulates MEK1/2 (protein family) by phosphorylation. PMID 11343802
- MAP3K2 stabilizes STK38 by phosphorylation at Ser91. PMID 31690749
- MAP3K2 down-regulates the quantity of PXN by phosphorylation. PMID 25190348